Organism: Homo sapiens
Source: CellChatDB complex, pathway

Members (25):
FGF1, FGF10, FGF16, FGF17, FGF18, FGF19, FGF2, FGF20, FGF21, FGF22, FGF23, FGF3, FGF4, FGF5, FGF6, FGF7, FGF8, FGF9, FGFR1, FGFR2, FGFR3, FGFR4, IL17RD, KL, KLB

Category: FGF